T-box(Cys) regulon
Staphylococcus haemolyticus JCSC1435, RegPrecise 3

Biological process: Amino acid metabolism
Effector: Cys-tRNA
Regulator family: RF00230
Regulog: T-box(Cys) - Staphylococcaceae
Regulator type: RNA regulatory element
Size: 2 genes in 1 operons
Method: comparative genomics reconstruction; positions are relative to the first gene's start codon

Regulated operons:
Operon cysE-cysS
  Element: TTTAAAGGCGAAGGA... at -325 (score 62.9)
  cysE (SH2480): Serine acetyltransferase (EC 2.3.1.30)
  cysS (SH2479): Cysteinyl-tRNA synthetase (EC 6.1.1.16)
